EEF1D: innate immunity interactions
Curated in InnateDB. Organism: Homo sapiens.

- ADRB2 physically associates with EEF1D (physical association). coimmunoprecipitation, epithelial cell, embryonic kidney cell line, PMID 23798571
- RNF2 (RING1B) physically associates with EEF1D (physical association). anti bait coimmunoprecipitation, epithelial cell, prostate gland, PMID 24457600